Relations of Homo sapiens cholesterol sulfate in Recon X, through Pathway Commons
The pairs below are inferred automatically from reactions and complexes. Any citations are for those, not for the pair itself.

cholesterol sulfate is produced from 3'-phosphonato-5'-adenylyl sulfate(4-) [PMID 9799594, 12145317]; cholesterol [PMID 1606923, 9799594, 10049998, 12145317]; sulfate [PMID 1606923, 10049998].
cholesterol sulfate is used to produce cholesterol [PMID 1606923, 10049998]; sulfate [PMID 1606923, 10049998].